alpha-Kdo-(2->4)-alpha-Kdo-(2->6)-lipid IVA (H. pylori) (cpd48240) in ModelSEED biochemistry

formula C96H172N2O37P2, charge -6, mass 2008.353; SMILES CCCCCCCCCCCCCCC[C@@H](O)CC(=O)N[C@H]1[C@@H](OP(=O)([O-])[O-])O[C@H](CO[C@@H]2O[C@H](CO[C@]3(C(=O)[O-])C[C@@H](O[C@]4(C(=O)[O-])C[C@@H](O)[C@@H](O)[C@@H]([C@H](O)CO)O4)[C@@H](O)[C@@H]([C@H](O)CO)O3)[C@@H](OP(=O)([O-])[O-])[C@H](OC(=O)C[C@H](O)CCCCCCCCCCCCCCC)[C@H]2NC(=O)C[C@H](O)CCCCCCCCCCCCC)[C@@H](O)[C@@H]1OC(=O)C[C@H](O)CCCCCCCCCCCCC; InChIKey DPZJODFIKHXYGR-PZSIGWFVSA-H

Synonyms: (Kdo)2-lipid IVA (H. pylori)

MetaCyc CPD2DNV-5

Formed in:
- CMP-KDO + alpha-Kdo-(2->6)-lipid IVA (H. pylori) => CMP + H+ + alpha-Kdo-(2->4)-alpha-Kdo-(2->6)-lipid IVA (H. pylori) (rxn60289)
Consumed in:
- H+ + Stearoyl-[acyl-carrier protein] + alpha-Kdo-(2->4)-alpha-Kdo-(2->6)-lipid IVA (H. pylori) <=> ACP + alpha-Kdo-(2->4)-alpha-Kdo-(2->6)-(octadecanoyl)-lipid IVA (H. pylori) (rxn58186)